Rpp25: innate immunity interactions
Curated in InnateDB. Organism: Mus musculus.

- Rpp25 interacts with Tal1 (physical association; Rpp25 dna). chromatin immunoprecipitation assay, hematopoietic progenitor cell, hematopoietic cell line, PMID 19346495